Regulon: BltR regulon
Species: Bacillus subtilis 168
Database: DBTBS 4.1
Description: a similar factor, BmrR, regulates another multidrug transporter operon, Bmr
Regulator gene: transcriptional regulator (polyamine metabolism)
Factor type: MerR
Positions: relative to the transcription start

Activated targets (2):
Operon blt-bltD
  - blt, efflux transporter (promiscuous, acetylated polyamines efflux): SigA promoter, site TTGACTATACGGTAACCATATACCTTATGAT at -37:-7, Ahmed M, et al. (1995): DB GS
  - bltD, spermine/spermidine acetyltransferase
